EC 1.14.99.53: lytic chitin monoxygenase (BRENDA) (part 1 of 2)
Synonyms: CBP21, EF_0362
MetaCyc pathways: chitin degradation II (Vibrio); chitin degradation III (Serratia)

Duzhak, A.B.; Panfilova, Z.I.; Duzhak, T.G.; Vasyunina, E.A. Extracellular chitinases of mutant superproducing strain Serratia marcescens M-1 (2009), Biochemistry (Moscow), 74, 209-214.
Organisms: Serratia marcescens
Protein: gbpA (O83009)
Localisation: extracellular
Subunits: x * 21000, SDS-PAGE
Molecular weight: 21000 Da (x * 21000, SDS-PAGE)
Names used: CBP21

Zhang, H.; Zhao, Y.; Cao, H.; Mou, G.; Yin, H. Expression and characterization of a lytic polysaccharide monooxygenase from Bacillus thuringiensis (2015), Int. J. Biol. Macromol., 79, 72-75.
Organisms: Bacillus thuringiensis, Bacillus thuringiensis ACCC 10066, Bacillus thuringiensis serovar kurstaki, Bacillus thuringiensis serovar kurstaki ACCC 10066
Protein: A0A0C5K362 (subsp. Kurstaki) [Bacillus thuringiensis, Bacillus thuringiensis ACCC 10066]; A0A0C5K362 [Bacillus thuringiensis serovar kurstaki, Bacillus thuringiensis serovar kurstaki ACCC 10066]
Substrates and products: alpha-chitin + ascorbate + O2 -> oxidized oligosaccharides + dehydroascorbate + H2O [Bacillus thuringiensis serovar kurstaki, Bacillus thuringiensis serovar kurstaki ACCC 10066]; beta-chitin + ascorbate + O2 -> oxidized oligosaccharides + dehydroascorbate + H2O [Bacillus thuringiensis serovar kurstaki, Bacillus thuringiensis serovar kurstaki ACCC 10066]; chitin + acceptor + O2 -> [chitin oligosaccharide]-N-acetyl-D-glucosaminate + [chitin oligosaccharide]-N-acetyl-D-glucosamino-1,5-lactone (product: the products are a series of chitin oligosaccharides in aldonic acid or lactone form with varying degree of polymerization: DPox4 > DPox5 > DPox6 > DPox7 > DPox8. Oligosaccharides with even-numbered chain lengths are predominant.) [Bacillus thuringiensis, Bacillus thuringiensis ACCC 10066]; colloidal chitin + ascorbate + O2 -> oxidized chitin oligosaccharides + dehydroascorbate + H2O (product: with colloidal chitin as the substrate, a ladder of oxidized oligosaccharides is observed) [Bacillus thuringiensis serovar kurstaki, Bacillus thuringiensis serovar kurstaki ACCC 10066]; crystalline chitin + ascorbate + O2 -> oxidized oligosaccharides + dehydroascorbate + H2O (product: enzyme generates even-numbered oxidized oligosaccharides as the dominated products from crystalline chitin) [Bacillus thuringiensis serovar kurstaki, Bacillus thuringiensis serovar kurstaki ACCC 10066]; the enzyme produces oxidized chitin oligosaccharides with a degree of polymerization from DPox3 to DPox11. The relative intensities of DPox4, DPox6, DPox8 and DPox10 are remarkably higher than DPox5, DPox7, DPox9 and DPox11. LPMO10A shows little binding to Avicel [Bacillus thuringiensis serovar kurstaki, Bacillus thuringiensis serovar kurstaki ACCC 10066]
Metals and ions: Cu2+ (dependent on) [Bacillus thuringiensis]
Subunits: x * 20000, SDS-PAGE, x * 20540, calculated [Bacillus thuringiensis serovar kurstaki]
Molecular weight: 20000 Da [Bacillus thuringiensis serovar kurstaki]; 24150 Da (calculated from amino acid sequence) [Bacillus thuringiensis]
Cloning: expressed in Escherichia coli BL21 [Bacillus thuringiensis]; expression in Escherichia coli [Bacillus thuringiensis serovar kurstaki]
Names used: AA10 [Bacillus thuringiensis serovar kurstaki]; EF_0362 [Bacillus thuringiensis]

Gudmundsson, M.; Kim, S.; Wu, M.; Ishida, T.; Momeni, M.H.; Vaaje-Kolstad, G.; Lundberg, D.; Royant, A.; Stahlberg, J.; Eijsink, V.G.; Beckham, G.T.; Sandgren, M. Structural and electronic snapshots during the transition from a Cu(II) to Cu(I) metal center of a lytic polysaccharide monooxygenase by X-ray photoreduction (2014), J. Biol. Chem., 289, 18782-18792.
Organisms: Enterococcus faecalis
Protein: EF_0362 (Q838S1)
Metals and ions: Cu2+ (structure of the copper-binding site); Cu2+ (structural changes observed upon irradiation of CBM33A reflect photoreduction of Cu(II) to Cu(I). Charges found in the formal Cu(II) and Cu(I) oxidation states are 1.48 and 0.92, respectively)
Crystal structure: crystal structure in the Cu(II)-bound form and photoreduction of the crystalline protein in the x-ray beam, leading to conversion from the initial Cu(II)-oxidized form with two coordinated water molecules, which adopts a trigonal bipyramidal geometry, to a reduced Cu(I) form in a T-shaped geometry with no coordinated water molecules
Names used: CBM33A; EF_0362

Vaaje-Kolstad, G.; Bohle, L.A.; Gaseidnes, S.; Dalhus, B.; Bjoras, M.; Mathiesen, G.; Eijsink, V.G. Characterization of the chitinolytic machinery of Enterococcus faecalis V583 and high-resolution structure of its oxidative CBM33 enzyme (2012), J. Mol. Biol., 416, 239-254.
Organisms: Enterococcus faecalis
Protein: EF_0362 (Q838S1)
Metals and ions: Cu2+ dependent on
Names used: EF_0362

Vaaje-Kolstad, G.; Westereng, B.; Horn, S.J.; Liu, Z.; Zhai, H.; Sorlie, M.; Eijsink, V.G. An oxidative enzyme boosting the enzymatic conversion of recalcitrant polysaccharides (2010), Science, 330, 219-222.
Organisms: Serratia marcescens
Protein: gbpA (O83009)
Reaction and mechanism: [(1->4)-N-acetyl-beta-D-glucosaminyl](m+n) + reduced acceptor + O2 = [(1->4)-N-acetyl-beta-D-glucosaminyl](m-1)-(1->4)-2-(acetylamino)-2-deoxy-D-glucono-1,5-lactone + [(1->4)-N-acetyl-beta-D-glucosaminyl]n + acceptor + H2O ((1) the initially formed D-glucono-1,5-lactone at the reducing end of the chitin chain quickly hydrolyzes spontaneously to the aldonic acid)

O'Dell, W.; Swartz, P.; Weiss, K.; Meilleur, F. Crystallization of a fungal lytic polysaccharide monooxygenase expressed from glycoengineered Pichia pastoris for X-ray and neutron diffraction (2017), Acta Crystallogr. Sect. F, 73, 70-78.
Organisms: Neurospora crassa
Protein: Q8WZQ2
Post-translational modification: glycoprotein (N-linked glycosylation)
Subunits: x * 25 160, mass spectrometry, glycosylated recombinant protein
Crystal structure: to 1.2 A resolution. Diffraction resolution and crystal morphology are improved by expression from a glycoengineered strain of Pichia pastoris
Cloning: expression in Pichia pastoris
Names used: G15G9.090; PMO-2

ODell, W.B.; Agarwal, P.K.; Meilleur, F. Oxygen activation at the active site of a fungal lytic polysaccharide monooxygenase (2017), Angew. Chem. Int. Ed. Engl., 56, 767-770.
Organisms: Neurospora crassa
Protein: Q8WZQ2
Crystal structure: structures in the resting state and of a copper(II)-dioxo intermediate complex formed in the absence of substrate reveal pre-bound molecular oxygen adjacent to the active site. A conserved histidine is involved in promoting oxygen activation

Bacik, J.P.; Mekasha, S.; Forsberg, Z.; Kovalevsky, A.Y.; Vaaje-Kolstad, G.; Eijsink, V.G.H.; Nix, J.C.; Coates, L.; Cuneo, M.J.; Unkefer, C.J.; Chen, J.C. Neutron and atomic resolution X-ray structures of a lytic polysaccharide monooxygenase reveal copper-mediated dioxygen binding and evidence for N-terminal deprotonation (2017), Biochemistry, 56, 2529-2532.
Organisms: Jonesia denitrificans, Jonesia denitrificans DSM 20603
Protein: Jden_1381 (C7R4I0) [Jonesia denitrificans, Jonesia denitrificans DSM 20603]
Substrates and products: data indicate that catalysis involves equatorial binding of a reactive oxygen species [Jonesia denitrificans, Jonesia denitrificans DSM 20603]; [(1->4)-N-acetyl-beta-D-glucosaminyl]n+m + reduced acceptor + O2 -> [(1->4)-N-acetyl-beta-D-glucosaminyl]m-1-(1->4)-N-acetyl-2-deoxy-2-amino-D-glucono-1,5-lactone + [(1->4)-N-acetyl-beta-D-glucosaminyl]n + acceptor + H2O [Jonesia denitrificans, Jonesia denitrificans DSM 20603]
Metals and ions: Cu2+ (crystal structures show a putative dioxygen species equatorially bound to the active site copper) [Jonesia denitrificans]
Crystal structure: 1.1 A resolution room-temperature X-ray structure and 2.1 A resolution neutron structure, show a putative dioxygen species equatorially bound to the active site copper with elongated density for the dioxygen, most consistent with a Cu(II)-bound peroxide [Jonesia denitrificans]
Names used: Jden_1381 [Jonesia denitrificans]; LPMO10A [Jonesia denitrificans]

Book, A.; Yennamalli, R.; Takasuka, T.; Currie, C.; Phillips, G.; Fox, B. Evolution of substrate specificity in bacterial AA10 lytic polysaccharide monooxygenases (2014), Biotechnol. Biofuels, 7, 109.
Organisms: Burkholderia pseudomallei, Burkholderia pseudomallei 1710b, Enterococcus faecalis, Enterococcus faecalis ATCC 700802
Protein: BURPS1710b_0114 (Q3JY22) [Burkholderia pseudomallei, Burkholderia pseudomallei 1710b]; EF_0362 (Q838S1) [Enterococcus faecalis, Enterococcus faecalis ATCC 700802]
Crystal structure: comparative analysis of sequences, solved structures, and homology models from AA9 and AA10 LPMO families.The two LPMO families are highly conserved, structurally they have minimal sequence similarity outside the active site residues [Enterococcus faecalis, Burkholderia pseudomallei]
Names used: BURPS1710b_0114 [Burkholderia pseudomallei]; EF_0362 [Enterococcus faecalis]

Hamre, A.G.; Eide, K.B.; Wold, H.H.; Sorlie, M. Activation of enzymatic chitin degradation by a lytic polysaccharide monooxygenase (2015), Carbohydr. Res., 407, 166-169.
Organisms: Serratia marcescens
Protein: gbpA (O83009)
Function: physiological function (in presence of lytic polysaccharide monooxygenase Cbp21, the apparent kcat values of chitinases ChiA and ChiB increase 6-9fold, while there is no effect on chitinase ChiC)
Cloning: expression in Escherichia coli
Names used: CBP21

Frandsen, K.E.; Poulsen, J.N.; Tandrup, T.; Lo Leggio, L. Unliganded and substrate bound structures of the cellooligosaccharide active lytic polysaccharide monooxygenase LsAA9A at low pH (2017), Carbohydr. Res., 448, 187-190.
Organisms: Panus similis
Protein: LPMO9A (A0A0S2GKZ1)
Crystal structure: crystallization at pH 3.5. Structure shows shows significant disorder of the active site in the absence of substrate ligand
Names used: AA9A

Gregory, R.C.; Hemsworth, G.R.; Turkenburg, J.P.; Hart, S.J.; Walton, P.H.; Davies, G.J. Activity, stability and 3-D structure of the Cu(II) form of a chitin-active lytic polysaccharide monooxygenase from Bacillus amyloliquefaciens (2016), Dalton Trans., 45, 16904-16912.
Organisms: Bacillus amyloliquefaciens, Bacillus amyloliquefaciens DSM 7
Substrates and products: alpha-chitin + acceptor + O2 -> oligosaccharide aldonic acids + reduced acceptor + H2O [Bacillus amyloliquefaciens, Bacillus amyloliquefaciens DSM 7]; beta-chitin + acceptor + O2 -> oligosaccharide aldonic acids + reduced acceptor + H2O (beta chitin from squid pen, best substrate; product: strong preference towards even-numbered products) [Bacillus amyloliquefaciens, Bacillus amyloliquefaciens DSM 7]
Metals and ions: Cu2+ (Cu(II) binds with KD value 43 nM at pH 5. The coordination geometry around the copper is distorted from axial symmetry) [Bacillus amyloliquefaciens]; Zn2+ (may substitue for Cu2+. KD value 0.0081 mM at pH 5) [Bacillus amyloliquefaciens]
Thermal stability: chitin binding increases the thermal stability of the enzyme by 8.3 degrees, copper binding increases melting temperature by 21.6 degrees. Addition of chitin to the copper-bound enzyme increases thermal stability by additional 3.5 degrees [Bacillus amyloliquefaciens]; 68.7 °C (melting temperature, presence of both copper and chitin) [Bacillus amyloliquefaciens]
Crystal structure: analysis of the copper active site [Bacillus amyloliquefaciens]
Cloning: expression in Escherichia coli [Bacillus amyloliquefaciens]
Purification: improved expression and purification protocol using Champion pET-SUMO vector, yielding high purity AA10 with yields in excess of 9 mg of protein per litre of culture [Bacillus amyloliquefaciens]
Names used: AA10 [Bacillus amyloliquefaciens]; RBAM17540 [Bacillus amyloliquefaciens]

Yu, M.J.; Yoon, S.H.; Kim, Y.W. Overproduction and characterization of a lytic polysaccharide monooxygenase in Bacillus subtilis using an assay based on ascorbate consumption (2016), Enzyme Microb. Technol., 93-94, 150-156.
Organisms: Bacillus atrophaeus, Bacillus atrophaeus 1942
Protein: A0A0H3E2X6 [Bacillus atrophaeus, Bacillus atrophaeus 1942]
Substrates and products: colloidal chitin + ascorbate + O2 -> [chitin oligosaccharide]-N-acetyl-D-glucosaminate + [chitin oligosaccharide]-N-acetyl-D-glucosamino-1,5-lactone + dehydroascorbate + H2O [Bacillus atrophaeus, Bacillus atrophaeus 1942]
Inhibitors (-): NaCl (enzyme activity is decreased by NaCl) [Bacillus atrophaeus]
Function: physiological function (LPMO10 and a chitinase mutually enhance each otherยs activities upon degrading chitin as the substrate) [Bacillus atrophaeus]
pH optimum: 8 (Tris/HCl buffer) [Bacillus atrophaeus]
pH range: 6 (ammonium acetate buffer, 34% of maximum activity) [Bacillus atrophaeus]
Cloning: expression in Baciluus subtilis [Bacillus atrophaeus]
Purification: expression Bacillus subtilis yields a simple purification process without complicated periplasmic fractionation, as well as improved productivity [Bacillus atrophaeus]
Application: analysis (development of a chitinase-coupled assay method and an assay based on consumption of ascorbate. There is no H2O2 production in the presence of colloidal chitin at 4 mg/ml) [Bacillus atrophaeus]
Names used: BATR1942_08650 [Bacillus atrophaeus]; LPMO10 [Bacillus atrophaeus]

Nakagawa, Y.S.; Kudo, M.; Loose, J.S.; Ishikawa, T.; Totani, K.; Eijsink, V.G.; Vaaje-Kolstad, G. A small lytic polysaccharide monooxygenase from Streptomyces griseus targeting alpha- and beta-chitin (2015), FEBS J., 282, 1065-1079.
Organisms: Streptomyces griseus subsp. griseus, Streptomyces griseus subsp. griseus JCM 4626
Protein: SGR_6855 (B1VN59) [Streptomyces griseus subsp. griseus, Streptomyces griseus subsp. griseus JCM 4626]
Substrates and products: alpha-chitin + ascorbate + O2 -> C1-oxidized chitooligosaccharides + dehydroascorbate + H2O (enzyme shows stronger binding and a greater release of soluble oxidized products with beta-chitin than with alpha-chitin; product: products show oxidation of the C1 carbon leading to aldonic acids) [Streptomyces griseus subsp. griseus, Streptomyces griseus subsp. griseus JCM 4626]; beta-chitin + ascorbate + O2 -> C1-oxidized chitooligosaccharides + dehydroascorbate + H2O (enzyme shows stronger binding and a greater release of soluble oxidized products with beta-chitin than with alpha-chitin; product: products show oxidation of the C1 carbon leading mainly to tetrameric and hexameric aldonic acids) [Streptomyces griseus subsp. griseus, Streptomyces griseus subsp. griseus JCM 4626]
Function: physiological function (enzyme increases chitin solubilization yields of chitinases by up to 30fold and 20fold for alpha- and beta-chitin, respectively. The addition of LPMO10F leads to a substantial increase in the (GlcNAc)2:GlcNAc product ratio of chitinases, in reactions with alpha-chitin only) [Streptomyces griseus subsp. griseus]
Variants: Y56W (mutation shows no detectable effect on substrate-binding preferences but, in synergy experiments with chitinases, the mutant appears to be more efficient on alpha-chitin) [Streptomyces griseus subsp. griseus]
Cloning: expression using a Brevibacillus-based expression system [Streptomyces griseus subsp. griseus]
Names used: LPMO10F [Streptomyces griseus subsp. griseus]; SGR_6855 [Streptomyces griseus subsp. griseus]

Paspaliari, D.K.; Loose, J.S.; Larsen, M.H.; Vaaje-Kolstad, G. Listeria monocytogenes has a functional chitinolytic system and an active lytic polysaccharide monooxygenase (2015), FEBS J., 282, 921-936.
Organisms: Listeria monocytogenes serotype 1/2a, Listeria monocytogenes serotype 1/2a ATCC BAA-679
Protein: lmo2467 (Q8Y4H4) [Listeria monocytogenes serotype 1/2a, Listeria monocytogenes serotype 1/2a ATCC BAA-679]
Substrates and products: alpha-chitin + ascorbate + O2 -> ? + dehydroascorbate + H2O (product: products are the aldonic acid forms of fully acetylated chitooligosaccharides, oxidation occurs at the C1 carbon atom) [Listeria monocytogenes serotype 1/2a, Listeria monocytogenes serotype 1/2a ATCC BAA-679]; beta-chitin + ascorbate + O2 -> ? + dehydroascorbate + H2O (product: products are the aldonic acid forms of fully acetylated chitooligosaccharides, oxidation occurs at the C1 carbon atom) [Listeria monocytogenes serotype 1/2a, Listeria monocytogenes serotype 1/2a ATCC BAA-679]; colloidal chitin + ascorbate + O2 -> ? + dehydroascorbate + H2O (product: low activity, products show less dominance of even-numbered products than alpha- or beta-chitin) [Listeria monocytogenes serotype 1/2a, Listeria monocytogenes serotype 1/2a ATCC BAA-679]; enzyme binds to cellulose, but does not display catalyic activity [Listeria monocytogenes serotype 1/2a, Listeria monocytogenes serotype 1/2a ATCC BAA-679]
Function: physiological function (presence of LPMO10 increases the rate of chitin depolymerization by both chitinases ChiA and ChiB) [Listeria monocytogenes serotype 1/2a]
Names used: lmo2467 [Listeria monocytogenes serotype 1/2a]; LPMO10 [Listeria monocytogenes serotype 1/2a]

Loose, J.; Forsberg, Z.; Fraaije, M.; Eijsink, V.; Vaaje-Kolstad, G. A rapid quantitative activity assay shows that the Vibrio cholerae colonization factor GbpA is an active lytic polysaccharide monooxygenase (2014), FEBS Lett., 588, 3435-3440.
Organisms: Vibrio cholerae serotype O1
Substrates and products: beta-chitin + ascorbate + O2 -> C1-oxidized chitooligosaccharides + dehydroascorbate + H2O
Metals and ions: Cu2+ (saturation of enzyme with cu2+ prior to assay)
pH optimum: 6.8 (assay at)
Temperature optimum: 37 °C (assay at)
Cloning: expression in Escherichia coli
Application: analysis (method for quantification of C1-oxidized chitooligosaccharides (aldonic acids), and hence LPMO activity)
Names used: GbpA (virulence factor with no obvious role in biomass processing)

Mekasha, S.; Forsberg, Z.; Dalhus, B.; Bacik, J.P.; Choudhary, S.; Schmidt-Dannert, C.; Vaaje-Kolstad, G.; Eijsink, V.G. Structural and functional characterization of a small chitin-active lytic polysaccharide monooxygenase domain of a multi-modular chitinase from Jonesia denitrificans (2016), FEBS Lett., 590, 34-42.
Organisms: Jonesia denitrificans, Jonesia denitrificans DSM 20603
Protein: Jden_1381 (C7R4I0) (protein comprises a small N-terminal LPMO10 module named LPMO10A followed by a family 5/12 CBM and a C-terminal GH18 module) [Jonesia denitrificans, Jonesia denitrificans DSM 20603]
Substrates and products: alpha-chitin + ascorbate + O2 -> C1-oxidized chitooligosaccharides + dehydroascorbate + H2O (product: products are C1-oxidized chitooligomers, mainly tetramers and hexamers) [Jonesia denitrificans, Jonesia denitrificans DSM 20603]; beta-chitin + ascorbate + O2 -> C1-oxidized chitooligosaccharides + dehydroascorbate + H2O (beta-chitin is preferred over alpha-chitin; product: products are C1-oxidized chitooligomers, mainly tetramers and hexamers) [Jonesia denitrificans, Jonesia denitrificans DSM 20603]; the enzyme is active on alpha- and beta-chitin, and the chitin-binding surface previously described for larger LPMOs is fully conserved [Jonesia denitrificans, Jonesia denitrificans DSM 20603]
Subunits: x * 15500, N-terminal LPMO10A module [Jonesia denitrificans]
Molecular weight: 15500 Da [Jonesia denitrificans]
Crystal structure: 1.55 A resolution structure of N-terminal LPMO10A module reveals deletions of interacting loops that protrude from the core beta-sandwich scaffold in larger LPMO10s [Jonesia denitrificans]
Cloning: codon-optimized expression in Escherichia coli [Jonesia denitrificans]
Names used: Jden_1381 [Jonesia denitrificans]; LPMO10A [Jonesia denitrificans]

Nakagawa, Y.S.; Eijsink, V.G.; Totani, K.; Vaaje-Kolstad, G. Conversion of alpha-chitin substrates with varying particle size and crystallinity reveals substrate preferences of the chitinases and lytic polysaccharide monooxygenase of Serratia marcescens (2013), J. Agric. Food Chem., 61, 11061-11066.
Organisms: Serratia marcescens
Protein: gbpA (O83009)
Substrates and products: alpha-chitin + ascorbate + O2 -> oxidized chitooligosaccharides + dehydroascorbate + H2O
Function: physiological function (presence of CBP21 increases solubilization of chitin substrates with high degrees of crystallinity when combined with each of the three chitinases ChiA, ChiB, or ChiC, but this synergy is reduced upon decline in crystallinity)
Names used: CBP21

Forsberg, Z.; Nelson, C.E.; Dalhus, B.; Mekasha, S.; Loose, J.S.; Crouch, L.I.; Rohr, A.K.; Gardner, J.G.; Eijsink, V.G.; Vaaje-Kolstad, G. Structural and functional analysis of a lytic polysaccharide monooxygenase important for efficient utilization of chitin in Cellvibrio japonicus (2016), J. Biol. Chem., 291, 7300-7312.
Organisms: Cellvibrio japonicus
Protein: cbp33A (B3PJ79)
Substrates and products: alpha-chitin + ascorbate + O2 -> chito-oligosaccharide aldonic acid + dehydroascorbate + H2O (product: products show a degree of polymerization from DP3 to DP8, with DP6 being the most abundant product after 24 h of incubation); beta-chitin + acceptor + O2 -> chito-oligosaccharide aldonic acid + reduced acceptor + H2O (product: products show a degree of polymerization from DP3 to DP8, with DP6 being the most abundant product after 24 h of incubation)
Metals and ions: Cu2+ (the active site contains a copper ion coordinated by residues His-37 and His-136 in a T-shaped histidine brace)
Function: physiological function (the full-length enzyme and the individual catalytic LPMO module boost the activity of an endochitinase equally well, also yielding similar amounts of oxidized products. When grown on insoluble chitin substrates, the deletion mutant shows a reproducible growth defect on beta-chitin leading to an 2fold slower growth rate compared with the wild type strain. When grown on crab shells, the mutation leads to an extended lag phase of about 100 h)
Variants: removal of the chitin-binding modules reduces LPMO activity toward alpha-chitin. The full-length enzyme and the individual catalytic LPMO module boost the activity of an endochitinase equally well
Crystal structure: to 1.85 A resolution, tri-modular enzyme containing a catalytic family AA10 LPMO module, a family 5 chitin-binding module, and a C-terminal unclassified module which displays tight and specific binding to chitin
Names used: Cbp33A; LPMO10A

Hemsworth, G.R.; Henrissat, B.; Davies, G.J.; Walton, P.H. Discovery and characterization of a new family of lytic polysaccharide monooxygenases (2014), Nat. Chem. Biol., 10, 122-126.
Organisms: Aspergillus oryzae, Aspergillus oryzae ATCC 42149
Protein: AA11 (Q2UA85) [Aspergillus oryzae, Aspergillus oryzae ATCC 42149]
Substrates and products: chitin + acceptor + O2 -> C1-oxidized chito-oligosaccharides + reduced acceptor + H2O (product: primary chain cleavage, yielding predominantly aldonic acid oligosaccharides with even-numbered degrees of polymerization plus significant presence of unmodified oligosaccharides with uneven-numbered degrees of polymerization) [Aspergillus oryzae, Aspergillus oryzae ATCC 42149]; no activity on other substrates including diverse mannans, cellulose and starch [Aspergillus oryzae, Aspergillus oryzae ATCC 42149]
Metals and ions: Cu2+ (KD value 790 pM at pH 5) [Aspergillus oryzae]
Crystal structure: in presence of Zn2+, to 1.55 A resolution, and in presence of Cu2+, to 1.4 AS resolution [Aspergillus oryzae]
Cloning: expression in Escherichia coli [Aspergillus oryzae]
Names used: AO090102000501 [Aspergillus oryzae]

Aachmann, F.; Sorlie, M.; Skjak-Brak, G.; Eijsink, V.; Vaaje-Kolstad, G. NMR structure of a lytic polysaccharide monooxygenase provides insight into copper binding, protein dynamics, and substrate interactions (2012), Proc. Natl. Acad. Sci. USA, 109, 18779-18784.
Organisms: Serratia marcescens
Protein: gbpA (O83009)
Substrates and products: chitin + acceptor + O2 -> ? + reduced acceptor + H2O; mechanistic model, copper is reduced on the enzyme by an externally provided electron and followed by oxygen binding and activation by internal electron transfer. Substrate binding involves an extended planar binding surface, including the metal binding site. Chitin binding protects two regions from 2H/1H exchange, Gln53-Ser58 and Leu110-Thr116
Metals and ions: Cu2+ (Kd value 55 nM, from isothermal titration calorimetry, and for Cu1+, Kd value 1 nM from the experimentally determined redox potential); residues His28 and His114 in the catalytic center bind a variety of divalent metal ions such as Ca2+, Mg2+, Fe3+, Co2+, Zn2+, or Cu2+ with a clear preference for Cu2+
Inhibitors (-): cyanide (mimic of molecular oxygen, binds to the metal ion only)
Crystal structure: calculation of solution structure. Ca2+, Mg2+, Fe3+, Co2+, Zn2+, or Cu2+ ions show binding to an interaction site located between His28 and His114
Names used: CBP21

Forsberg, Z.; Mackenzie, A.; Sorlie, M.; Rohr, A.; Helland, R.; Arvai, A.; Vaaje-Kolstad, G.; Eijsink, V. Structural and functional characterization of a conserved pair of bacterial cellulose-oxidizing lytic polysaccharide monooxygenases (2014), Proc. Natl. Acad. Sci. USA, 111, 8446-8451.
Organisms: Streptomyces coelicolor, Streptomyces coelicolor ATCC BAA-471
Protein: SCO0643 (Q9RJC1) [Streptomyces coelicolor, Streptomyces coelicolor ATCC BAA-471]
Substrates and products: beta-chitin + ascorbate + O2 -> C1-oxidized oligosaccharides + dehydroascorbate + H2O (substrate squid pen beta-chitin; product: in addition, considerable amounts of partially deacetylated oligomers are produced) [Streptomyces coelicolor, Streptomyces coelicolor ATCC BAA-471]; isoform LPMO10B produces C4-oxidized (4-ketoaldoses) and double (C4/C1)-oxidized cello-oligosaccharides. No substrate: alpha-chitin [Streptomyces coelicolor, Streptomyces coelicolor ATCC BAA-471]; phosphoric acid swollen cellulose + ascorbate + O2 -> C4-oxidized cellooligosaccharides + C1/C4-oxidized cellooligosaccharides + dehydroascorbate + H2O (reaction of EC 1.14.99.54) [Streptomyces coelicolor]
Metals and ions: Cu2+ (the copper site is highly similar to that of the C1/C4 cellulose-oxidizing LPMO9A from Thermoascus aurantiacus and exhibits an octahedral coordination geometry with Jahn-Teller distortion. Dissociation constant is 12 nM) [Streptomyces coelicolor]
Crystal structure: to 1.3 A resolution [Streptomyces coelicolor]
Names used: LPMO10B [Streptomyces coelicolor]; SCO0643 [Streptomyces coelicolor]

Loose, J.S.; Forsberg, Z.; Kracher, D.; Scheiblbrandner, S.; Ludwig, R.; Eijsink, V.G.; Vaaje-Kolstad, G. Activation of bacterial lytic polysaccharide monooxygenases with cellobiose dehydrogenase (2016), Protein Sci., 25, 2175-2186.
Organisms: Streptomyces coelicolor, Streptomyces coelicolor ATCC BAA-471
Protein: V5N5H9 [Streptomyces coelicolor, Streptomyces coelicolor ATCC BAA-471]
Substrates and products: beta-chitin + ascorbate + O2 -> C1-oxidized oligosaccharides + dehydroascorbate + H2O [Streptomyces coelicolor, Streptomyces coelicolor ATCC BAA-471]; beta-chitin + cellobiose dehydrogenase + O2 -> C1-oxidized oligosaccharides + reduced cellobiose dehydrogenase + H2O (cellobiose dehydrogenase from Myriococcum thermophilum can act as an electron donor) [Streptomyces coelicolor, Streptomyces coelicolor ATCC BAA-471]; enzyme in presence of ascorbate but lacking chitin produces H2O2 [Streptomyces coelicolor, Streptomyces coelicolor ATCC BAA-471]
Function: physiological function (cellobiose dehydrogenase from Myriococcum thermophilum can act as an electron donor. Employing the enzyme as electron donor enables a kinetically controlled supply of electrons to the LPMO. The rate of chitin oxidation by CBP21 is equal to that of cosubstrate (lactose) oxidation by cellobiose dehydrogenase, verifying the usage of two electrons in the LPMO catalytic mechanism. Lactose oxidation correlates directly with the rate of LPMO catalysis, a method for indirect determination of LPMO activity is implicated) [Streptomyces coelicolor]
Cloning: expression in Escherichia coli [Streptomyces coelicolor]
Names used: CelS2 [Streptomyces coelicolor]

ODell, W.; Swartz, P.; Weiss, K.; Meilleur, F. Crystallization of a fungal lytic polysaccharide monooxygenase expressed from glycoengineered Pichia pastoris for X-ray and neutron diffraction (2017), Acta Crystallogr. Sect. F, 73, 70-78 .
Organisms: Neurospora crassa
Protein: Q8WZQ2
Post-translational modification: glycoprotein (N-linked glycosylation)
Subunits: x * 25 160, mass spectrometry, glycosylated recombinant protein
Crystal structure: to 1.2 A resolution. Diffraction resolution and crystal morphology are improved by expression from a glycoengineered strain of Pichia pastoris
Cloning: expression in Pichia pastoris
Names used: G15G9.090; PMO-2

Yang, Y.; Li, J.; Liu, X.; Pan, X.; Hou, J.; Ran, C.; Zhou, Z. Improving extracellular production of Serratia marcescens lytic polysaccharide monooxygenase CBP21 and Aeromonas veronii B565 chitinase Chi92 in Escherichia coli and their synergism (2017), AMB Express, 7, 170 .
Organisms: Serratia marcescens
Protein: gbpA (O83009)
Cloning: expression in Escherichia coli
Application: degradation (presence of lytic polysaccharide monooxygenase CBP21 facilitates the degradation of chitin substrates (colloidal chitin, beta-chitin, and alpha-chitin) by Chi92); synthesis (efficient production in Escherichia coli is achieved using PelB as the most productive signal peptide for the extracellular production of CBP21 and Aeromonas veronii B565 chitinase Chi92)
Names used: CBP21

ODell, W.; Agarwal, P.; Meilleur, F. Oxygen activation at the active site of a fungal lytic polysaccharide monooxygenase (2017), Angew. Chem. Int. Ed. Engl., 56, 767-770 .
Organisms: Neurospora crassa
Protein: Q8WZQ2
Crystal structure: structures in the resting state and of a copper(II)-dioxo intermediate complex formed in the absence of substrate reveal pre-bound molecular oxygen adjacent to the active site. A conserved histidine is involved in promoting oxygen activation

Bacik, J.; Mekasha, S.; Forsberg, Z.; Kovalevsky, A.; Vaaje-Kolstad, G.; Eijsink, V.; Nix, J.; Coates, L.; Cuneo, M.; Unkefer, C.; Chen, J. Neutron and atomic resolution X-ray structures of a lytic polysaccharide monooxygenase reveal copper-mediated dioxygen binding and evidence for N-terminal deprotonation (2017), Biochemistry, 56, 2529-2532 .
Organisms: Jonesia denitrificans, Jonesia denitrificans DSM 20603
Protein: Jden_1381 (C7R4I0) (chitinase, cf. EC 3.2.1.14) [Jonesia denitrificans, Jonesia denitrificans DSM 20603]
Metals and ions: copper (a putative dioxygen species is equatorially bound to the active site copper, consistent with a Cu(II)-bound peroxide. The coordination environment is consistent with Cu(II)) [Jonesia denitrificans]
Crystal structure: 1.1 A resolution, room-temperature X-ray structure and a 2.1 A resolution neutron structure show a putative dioxygen species equatorially bound to the active site copper. Both structures show an elongated density for the dioxygen, consistent with a Cu(II)-bound peroxide. The coordination environment is consistent with Cu(II). The N-terminal amino group, involved in copper coordination, is present as a mixed neutral and deprotonated form [Jonesia denitrificans]
Names used: Jden_1381 [Jonesia denitrificans]; LPMO10A [Jonesia denitrificans]